Droperidol (JP18/USP/INN)
KEGG drug D00308
Also called: Droleptan (TN); Inapsine (TN)

Properties:
* Formula: C22H22FN3O2
* Exact mass: 379.1696
* Mol weight: 379.43

Efficacy:
* Anesthetic (intravenous), Anti-emetic, Antipsychotic

Targets:
* ADRA1
* DRD2

Pathways of the targets:
* Neuroactive ligand-receptor interaction (hsa04080)
* Dopaminergic synapse (hsa04728)

Class:
* Neuropsychiatric agent
* DG01478  Dopamine antagonist
* DG01474  Dopamine D2-receptor antagonist
* DG03200  Antipsychotic agent
* DG01940  Butyrophenone derivative

Classification:
* Anatomical Therapeutic Chemical (ATC) classification > N NERVOUS SYSTEM > N05 PSYCHOLEPTICS > N05A ANTIPSYCHOTICS > N05AD Butyrophenone derivatives > N05AD08 Droperidol
* Therapeutic category of drugs in Japan > 1  Agents affecting nervous system and sensory organs > 11  Agents affecting central nervous system > 111  General anesthetics > 1119  Others
* Drug groups > Neuropsychiatric agent > DG01478  Dopamine antagonist > DG01474  Dopamine D2-receptor antagonist
* Drug groups > Neuropsychiatric agent > DG03200  Antipsychotic agent > DG01940  Butyrophenone derivative
* Target-based classification of drugs > G Protein-coupled receptors > Rhodopsin family > Adrenaline > ADRA1
* Target-based classification of drugs > G Protein-coupled receptors > Rhodopsin family > Dopamine > DRD2
* Drugs listed in the Japanese Pharmacopoeia > Chemicals

Comment:
* Butyrophenone derivative
* Therapeutic category: 1119
* ATC code: N05AD08
* Product: D00308<JP/US>

Cross-references:
* CAS: 548-73-2
* PubChem: 7847374
* PDB-CCD: USS[PDBj]
* LigandBox: D00308
* NIKKAJI: J26.622A
